EC 1.3.8.1: short-chain acyl-CoA dehydrogenase (BRENDA) (part 4 of 5)
Reaction: a short-chain acyl-CoA + electron-transfer flavoprotein = a short-chain trans-2,3-dehydroacyl-CoA + reduced electron-transfer flavoprotein

Subunits:
- dimer (2 * 14200, SDS-PAGE); Clostridium kluyveri [Sedlmeier 1985]
- homotetramer; Homo sapiens [Jethva 2008]
- tetramer; Homo sapiens [Pedersen 2008, Schmidt 2011]
- tetramer (4 * 36500, SDS-PAGE); Rattus norvegicus [Ozasa 1984]
- tetramer (4 * 38500, SDS-PAGE, 4 * 40529, amino acid sequence analysis, 4 * 40488, MALDI TOF mass spectroscopy); Pseudomonas putida [McMahon 2005]
- tetramer (4 * 39000, SDS-PAGE); Bos taurus [Shaw 1983]
- tetramer (4 * 40300, SDS-PAGE); Bos taurus [Dommes 1984, Shaw 1984]
- tetramer (4 * 41000, SDS-PAGE); Rattus norvegicus [Ikeda 1987, Ikeda 1985c, Furuta 1981]
- tetramer (4 * 41200, SDS-PAGE); Homo sapiens [Finocchiaro 1987]
- tetramer (4 * 42188, mature enzyme, calculated from nucleotide sequence); Rattus norvegicus [Matsubara 1989]
- tetramer (4 * 43000, SDS-PAGE); Megasphaera elsdenii [Fink 1986]
- tetramer (wild type enzyme); Homo sapiens [Tein 2008]

Molecular weight:
- 110000 Da; Clostridioides difficile [Aboulnaga 2013]
- 120000-220000 Da (analytical ultracentrifugation); Bos taurus [Green 1954]
- 120000-220000 Da (gel filtration); Sus scrofa [Mahler 1954]
- 14200 Da (2 * 14200, SDS-PAGE); Clostridium kluyveri [Sedlmeier 1985]
- 150000 Da (gel filtration); Megasphaera elsdenii [Engel 1971a]
- 155000 Da; Megasphaera elsdenii [Waters 1985]
- 160000 Da (gel filtration); Rattus norvegicus, Pseudomonas putida [Ikeda 1985c, McMahon 2005]
- 162000 Da (gel filtration); Bos taurus [Shaw 1983]
- 168000 Da (gel filtration); Homo sapiens [Finocchiaro 1987]
- 169000 Da (gel filtration); Rattus norvegicus [Furuta 1981]
- 188000 Da (gel filtration); Bos taurus [Dommes 1984]
- 28400 Da (gel filtration); Clostridium kluyveri [Sedlmeier 1985]
- 36500 Da (4 * 36500, SDS-PAGE); Rattus norvegicus [Ozasa 1984]
- 38500 Da (4 * 38500, SDS-PAGE, 4 * 40529, amino acid sequence analysis, 4 * 40488, MALDI TOF mass spectroscopy); Pseudomonas putida [McMahon 2005]
- 39000 Da (4 * 39000, SDS-PAGE); Bos taurus [Shaw 1983]
- 40300 Da (4 * 40300, SDS-PAGE); Bos taurus [Dommes 1984, Shaw 1984]
- 40488 Da (4 * 38500, SDS-PAGE, 4 * 40529, amino acid sequence analysis, 4 * 40488, MALDI TOF mass spectroscopy); Pseudomonas putida [McMahon 2005]
- 40529 Da (4 * 38500, SDS-PAGE, 4 * 40529, amino acid sequence analysis, 4 * 40488, MALDI TOF mass spectroscopy); Pseudomonas putida [McMahon 2005]
- 41000 Da (4 * 41000, SDS-PAGE); Rattus norvegicus [Ikeda 1987, Ikeda 1985c, Furuta 1981]
- 41000 Da (mature enzyme, SDS-PAGE); Mus musculus [Beattie 2008]
- 41200 Da (4 * 41200, SDS-PAGE); Homo sapiens [Finocchiaro 1987]
- 42188 Da (4 * 42188, mature enzyme, calculated from nucleotide sequence); Rattus norvegicus [Matsubara 1989]
- 42770 Da (sequence analysis, type I strain); Butyrivibrio fibrisolvens [Asanuma 2005]
- 42840 Da (sequence analysis, type II strain); Butyrivibrio fibrisolvens [Asanuma 2005]
- 43000 Da (4 * 43000, SDS-PAGE); Megasphaera elsdenii [Fink 1986]
- 44000 Da (SDS-PAGE); Homo sapiens [Saenger 2005a, Saenger 2005b]
- 44000 Da (precursor protein, SDS-PAGE); Mus musculus [Beattie 2008]
- 90000 Da (gel filtration); Clostridium acetobutylicum [Diez-Gonzalez 1997]

pH optimum:
- 5.9 (and 6.4); Clostridium kluyveri [Sedlmeier 1985]
- 6.4 (and 5.9); Clostridium kluyveri [Sedlmeier 1985]
- 6.8-6.9 (with electron transfer flavoprotein); Sus scrofa [Beinert 1963]
- 7; Bos taurus [Green 1954]
- 7 (assay at); Sus scrofa, Homo sapiens [Mahler 1954, Shirao 2010]
- 7 (in cell extracts); Dasytricha ruminantium [Yarlett 1985]
- 7-7.5; Pseudomonas putida [McMahon 2005]
- 7.1; Bos taurus [Shaw 1984]
- 7.5 (assay at); Clostridioides difficile [Aboulnaga 2013]
- 7.6; Sus scrofa [Beinert 1963]
- 8; Homo sapiens, Megasphaera elsdenii [Finocchiaro 1987, Williamson 1984]
- 8 (assay at); Mus musculus, Homo sapiens [Skilling 2010, Schmidt 2011]
- 8 (little decline in activity until pH 6.0); Clostridium acetobutylicum [Diez-Gonzalez 1997]

pH range:
- pH-dependency of electron transfer; Megasphaera elsdenii [Fink 1986]
- 3.9 (30% resiudal activity); Clostridium kluyveri [Sedlmeier 1985]
- 4.5-7 (level of operon-mRNA not affected within this range); Butyrivibrio fibrisolvens [Asanuma 2005]
- 5.5-8; Pseudomonas putida [McMahon 2005]
- 6-10 (70% activity at pH 6, 48% activity at pH 10); Bos taurus [Shaw 1984]
- 6.5-8 (42% activity at pH 6.5, 78% at pH 7.5 and 65% at pH 8.0); Bos taurus [Green 1954]
- 6.5-9 (less than 50% of maximal activity above and below); Homo sapiens [Finocchiaro 1987]
- 7.5-9 (57% activity at pH 7.6, 72% activity at pH 9); Megasphaera elsdenii [Williamson 1984]
- 8.3 (30% residual activity); Clostridium kluyveri [Sedlmeier 1985]

Temperature optimum:
- 25-38 °C (assay at); Sus scrofa [Mahler 1954]
- 37 °C (assay at); Homo sapiens [Shirao 2010, Schmidt 2011]

Temperature range:
- 26-41 °C (activities of SCAD constructs are entirely lower at 26°C incubation temperature and slightly higher at 41°C incubation temperature than those at 37°C incubation temperature); Homo sapiens [Shirao 2010]

pI:
- 6.9 (polyacrylamide slab gel); Clostridium kluyveri [Sedlmeier 1985]
- 7.5 (chromatofocusing); Clostridium kluyveri [Sedlmeier 1985]

pH stability:
- enzyme is more stable at pH 8.0 than at pH 6.0; Clostridium kluyveri [Sedlmeier 1985]
- 6 (most stable); Megasphaera elsdenii [Van Berkel 1988, Fink 1986]
- 6-8 (no loss of activity after 5 h below 37°C in the presence of less than 3% glycerol); Homo sapiens [Nguyen 2002]
- 7 (unstable above); Megasphaera elsdenii [Fink 1986]

Thermal stability:
- 45 °C (15% loss of activity after 3 h, wild-type SCAD coexpressed with GroEL); Homo sapiens [Nguyen 2002]
- 45 °C (approx. 50% loss of activity after 3 h, R147W mutant expressed without GroEL); Homo sapiens [Nguyen 2002]
- 45 °C (approx. 50% loss of activity after 3 h, wild-type expressed without GroEL); Homo sapiens [Nguyen 2002]
- 45 °C (approx. 85% loss of activity after 3 h, G185S mutant expressed without GroEL); Homo sapiens [Nguyen 2002]

Stability:
- no inactivation by freezing/thawing; Rattus norvegicus [Furuta 1981]
- photoinactivation at 450 nm, loss of 95% activity after 45 min of anaerobic photolysis; Megasphaera elsdenii [Waters 1985]

Storage:
- -18°C, 30% ethylene glycol, 15 mM phosphate pH 8.0, 20% loss of activity within 1 year; Clostridium kluyveri [Sedlmeier 1985]
- -18°C, 50% ethylene glycol, 6 months, 80% activity after reconstitution with FAD; Megasphaera elsdenii [Van Berkel 1988]
- -20°C, 10 mM KH2PO4, pH 8.0, 0.2 M NaCl, 50% glycerol, at least 3 months; Rattus norvegicus [Ikeda 1985c]
- -20°C, at least 1 month; Rattus norvegicus [Furuta 1981]
- -76°C; Bos taurus [Davidson 1982]
- -80°C, phosphate buffer, pH 7.6, 20% glycerol; Homo sapiens [Saenger 2005a, Saenger 2005b]
- 4°C, 0.1 M potassium phosphate buffer, pH 7, 0.02% sodium azide, 96 h, CoA-free enzyme 75% activity, CoA-containing enzyme 100% activity; Megasphaera elsdenii [Williamson 1982a]
- 4°C, in the presence of FAD and under anoxic conditions, 2-3 days, 50% loss of activity; Clostridium kluyveri [Li 2008]
- short term: 4°C, 0.1 M potassium phosphate buffer, pH 7, 0.02% sodium azide or 0.002% chlorhexidine, long term: frozen in ammonium sulfate; Megasphaera elsdenii [Engel 1981]

Oxidation stability:
- enzyme is not oxygen-sensitive; Clostridium kluyveri [Sedlmeier 1985]
- enzyme is oxygen stable and apparently uses oxygen as a cooxidant of NADH in the presence of air; Clostridioides difficile [Aboulnaga 2013]

Crystal structure:
- crystals of SCAD complexed with acetoacetyl-CoA are grown by sitting drop vapor diffusion, 8.8 mg/ml SCAD in the presence of 1.2 molar equivalents of acetoacetyl-CoA in 85 mM Tris-acetate, pH 7.0 and 270 mM amonium sulfate are equilibrated against a solution containing 85 mM Tris-acetate, pH 7.0 and 3.78 M ammonium sulfate, crystals diffract to 2.25 A; Rattus norvegicus [Battaile 2002]
- hanging- or sitting-drop method, 120 mM potassium phosphate, pH 6.0, 60 mM Bis-Tris acetate, pH 6.0, 190 mM ammonium sulfate, 4.3% poly(ethylene glycol) 4500, resolution 2.5 A, space group P422, monomer consists of three domains: 2 alpha-helical domains at the N- and C-terminal regions and a beta-sheet in the middle, FAD is located between the beta-domain and the C-terminal domain of one subunit and the C-terminal domain of a neighboring subunit; Megasphaera elsdenii [Djordjevic 1995]
- purified enzyme, mixing of 15 mg/ml protein solution with 225% PEG 1500, 10% SPG buffer, pH 9.0, at 4°C, X-ray diffraction structure determination and analysis at 1.8 A resolution; Acidaminococcus fermentans [Chowdhury 2014]

Cloning:
- expressed in Escherichia coli; Homo sapiens, Clostridioides difficile [Tein 2008, Aboulnaga 2013]
- expressed in Escherichia coli XL1 Blue; Homo sapiens [Goetzman 2006]
- expressed in Mus musculus; Homo sapiens [Kragh 2007]
- expression in Escherichia coli; Clostridium acetobutylicum, Megasphaera elsdenii, Homo sapiens [Boynton 1996, Lamm 2003, Nguyen 2002]
- expression in Escherichia coli, wild-type and Glu367Gln mutant enzyme; Megasphaera elsdenii [Becker 1993]
- expression in mouse liver; Homo sapiens [Holm 2003]
- expression of mutant R83C in wild-type astrocytes; Homo sapiens [Schmidt 2010]
- expression of wild-type, E368G/G247E, E368D, E368Q and E368G mutant enzyme in Escherichia coli; Rattus norvegicus [Battaile 1996]
- gene ACADS, DNA and amino acid sequence determination and analysis, genotyping; Homo sapiens [Pena 2012]
- gene ASCAD, expression analysis of wild-type and mutant R107C enzymes in A-172 cells and transfected Mus musculus GP+E86 cells, phenotypes, overview; Homo sapiens [Schmidt 2011]
- gene HADHSC, real-time quantitative PCR expression analysis in in INS832/13 beta-cells; Homo sapiens [Pepin 2010]
- into Escherichia coli XL1 Blue; Homo sapiens [Saenger 2005a]
- into Escherichia coli XL1 Blue, mutant expressed from Escherichia coli K19; Homo sapiens [Saenger 2005b]
- into plasmid pRSET B and overexpressed in Escherichia coli C41(DE3); Pseudomonas putida [McMahon 2005]
- SCAD DNA and amino acid sequence determination and analysis; Homo sapiens [van Maldegem 2010]
- SCAD DNA and amino acid sequence determination and analysis of wild-type and mutant enzymes, coexpression iin HEK-293 cells, expression of fluorescent-labeled enzyme mutants in U2-OS cells; Homo sapiens [Shirao 2010]
- SCAD DNA and amino acid sequence determination and analysis, the enzyme is encoded at 12q22-qter; Homo sapiens [Stagi 2010]

Purification:
- by chromatography and fractionation, to ca. 95% homogeneity; Homo sapiens [Goetzman 2006]
- by gel filtration, to more than 95% purity; Homo sapiens [Saenger 2005a, Saenger 2005b]
- by successive fractionations of anion-exchange chromatography, ammonium sulfate precipitation and gel filtration, to more than 99% homogeneity; Pseudomonas putida [McMahon 2005]
- DEAE cellulose, gel filtration, partially purified; Clostridium acetobutylicum [Diez-Gonzalez 1997]
- enzyme exhibits a bright green color from a strong absorption band at 710 nm due to tightly bound CoA persulfide; Bos taurus [Shaw 1983]
- native enzyme from strain VR4 cell supernatant by ultracentrifugation, ammonium sulfate fractionation, dialysis, anion exchange chromatography, and ultrafiltration, the the enzyme is mixed with excess of solid dithionite under anaerobic conditions to give the yellow form, and further purified by desalting gel filtration under anaerobic conditions; Acidaminococcus fermentans [Chowdhury 2014]
- preparation of apoprotein; Megasphaera elsdenii [Van Berkel 1988]
- preparation of CoA-persulfide free enzyme; Megasphaera elsdenii [Williamson 1982a]
- pure enzyme has a characteristic green colour, CoA-persulfide may be the donor in a charge-transfer complex that is responsible for the green colour; Megasphaera elsdenii [Williamson 1982c]
- Q-Sepharose column chromatography, hydroxyapatite column chromatography, Phenyl-Sepharose column chromatography, Superdex 200 gel filtration, and Mono Q column chromatography; Clostridium kluyveri [Li 2008]
- recombinant bSCAD; Megasphaera elsdenii [Lamm 2003]
- recombinant SCAD; Homo sapiens [Nguyen 2002]
- recombinant wild-type and E367Q mutant enzyme; Megasphaera elsdenii [Becker 1993]
- wild-type enzyme purified, E368Q, E368G and E368L mutant enzyme, partially purified; Rattus norvegicus [Battaile 1996]

Renaturation:
- reconstitution of holoenzyme after removal of FAD; Megasphaera elsdenii [Van Berkel 1988]

Application:
- common variant SCAD enzymes and their potential contribution to clinical disease in humans; Homo sapiens [Saenger 2005a]
- development of a novel surface plasmon resonance assay to measure substrate binding; Homo sapiens [Goetzman 2006]
- overall high degree of thermodynamic modulation of wild-type SCAD, substrate binding appears to make a larger contribution than does product to thermodynamic modulation, substrate redox activation leading to a large enzyme midpoint potential shift; Homo sapiens [Saenger 2005b]
- type I strain has the same clustered genes with the same arrangement as type II strain, deduced amino acid sequences of these enzymes do not greatly differ between the two strains, and even between Butyrivibrio fibrisolvens and clostridia. Amino acid identity appears to be higher within the same type than between types I and II, clustered genes are cotranscribed, and constitutively transcribed without being affected significantly by culture conditions; Butyrivibrio fibrisolvens [Asanuma 2005]
- medicine (newborn screening assays for short-chain acyl-CoA dehydrogenase deficiency are based on the detection of elevated butyrylcarnitine (C4) levels); Homo sapiens [Waisbren 2008]
- medicine (short-chain acyl-coenzyme A dehydrogenase deficiency is attributed to alterations in the SCAD gene); Homo sapiens [Jethva 2008]
- medicine (short-chain-acyl-CoA-dehydrogenase deficiency is an inborn error of mitochondrial fatty acid metabolism caused by rare mutations as well as common susceptibility variations in the SCAD gene); Homo sapiens [Battisti 2007]
- synthesis (expression of acetyl-coenzyme A C-acetyltransferase, 3-hydroxybutyryl-CoA dehydrogenase, crotonase, phosphate butyryltransferase, and butyrate kinase and the butyryl-CoA dehydrogenase complex composed of the dehydrogenase and two electron-transferring flavoprotein subunits as a single plasmid-encoded operon in Escherichia coli to confer butyrate-forming capability); Clostridioides difficile [Aboulnaga 2013]
- synthesis engineering of Clostridum sp. MT1962 by elimination of phosphotransacetylase and acetaldehyde dehydrogenase along with integration to chromosome synthetic thiolase, 3-hydroxybutyryl-CoA dehydrogenase, crotonase, butyryl-CoA dehydrogenase, butyraldehyde dehydrogenase, and NAD-dependent butanol dehydrogenase. Th resulting strain loses production of ethanol and acetate while initiated the production of 297 mM of n-butanol; Clostridium ljungdahlii [Berzin 2013]

Names used:
- ACADS; Rattus norvegicus [Martens 2007]
- Acfer_0556; Acidaminococcus fermentans [Chowdhury 2014]
- Acfer_1477; Acidaminococcus fermentans [Chowdhury 2014]
- acyl-CoA dehydrogenase short chain; Rattus norvegicus [Martens 2007]
- BCD; Megasphaera elsdenii, Butyrivibrio fibrisolvens, Acidaminococcus fermentans [Sato 2003, Asanuma 2005, Chowdhury 2014]
- bcd2; Clostridioides difficile [Aboulnaga 2013]
- BcdAf; Acidaminococcus fermentans [Chowdhury 2014]
- bSCAD; Megasphaera elsdenii [Lamm 2003]
- butyryl CoA dehydrogenase; Sus scrofa [Mahler 1954]
- butyryl coenzyme A dehydrogenase; Sus scrofa [Mahler 1954]
- butyryl-CoA dehydrogenase; Homo sapiens [Shirao 2010]
- butyryl-CoA dehydrogenase (ambiguous); Aspergillus nidulans [Maggio-Hall 2008]
- butyryl-CoA dehydrogenase complex; Clostridioides difficile [Aboulnaga 2013]
- butyryl-CoA dehydrogenase/Etf complex; Clostridium kluyveri [Li 2008]
- CD1054; Clostridioides difficile [Aboulnaga 2013]
- HADHSC; Homo sapiens [Pepin 2010]
- non-dissociating bifurcating Etf-Bcd complex; Acidaminococcus fermentans [Chowdhury 2014]
- SCAD; Homo sapiens, Rattus norvegicus, Mus musculus [Nguyen 2002, Battaile 2002, Katagiri 2002, Holm 2003, Saenger 2005a, Saenger 2005b, Goetzman 2006, Beattie 2008, Pedersen 2008, Kragh 2007, Tein 2008, Waisbren 2008, Battisti 2007, Jethva 2008, Skilling 2010, Stagi 2010, Shirao 2010, van Maldegem 2010, Schmidt 2010, Pena 2012, Schmidt 2011]
- ScdA; Aspergillus nidulans [Maggio-Hall 2008]
- short chain acyl-CoA dehydrogenase; Aspergillus nidulans [Maggio-Hall 2008]
- short-chain 3-hydroxyacyl-CoA dehydrogenase; Homo sapiens [Pepin 2010]
- short-chain acyl-CoA dehydrogenase; Homo sapiens, Mus musculus [Saenger 2005a, Saenger 2005b, Goetzman 2006, Pedersen 2008, Giurgiutiu 2008, Kragh 2007, Tein 2008, Waisbren 2008, Battisti 2007, Skilling 2010, Shirao 2010, van Maldegem 2010, Schmidt 2010]
- short-chain acyl-coenzyme A dehydrogenase (ambiguous); Mus musculus, Homo sapiens [Beattie 2008, Jethva 2008]
- short-chain acylCoA dehydrogenase; Homo sapiens [Stagi 2010]

References:
[Yarlett 1985] Yarlett, N.; Lloyd, D.; Williams, A.G. Butyrate formation from glucose by the rumen protozoon Dasytricha ruminantium (1985), Biochem. J., 228, 187-192.
[Boynton 1996] Boynton, Z.L.; Bennett, G.N.; Rudolph, F.B. Cloning, sequencing, and expression of clustered genes encoding beta-hydroxybutyryl-coenzyme A (CoA) dehydrogenase, crotonase, and butyryl-CoA dehydrogenase from Clostridium acetobutylicum ATCC 824 (1996), J. Bacteriol., 178, 3015-3024.
[Matsubara 1989] Matsubara, Y.; Indo, Y.; Naito, E.; Ozasa, H.; Glassberg, R.; Vockley, J.; Ikeda, Y.; Kraus, J.; Tanaka, K. Molecular cloning and nucleotide sequence of cDNAs encoding the precursors of rat long chain acyl-coenzyme A, short chain acyl-coenzyme A, and isovaleryl-coenzyme A dehydrogenases. Sequence homology of four enzymes of the acyl-CoA dehydrogenase family (1989), J. Biol. Chem., 264, 16321-16331.
[Finocchiaro 1987] Finocchiaro, G.; Ito, M.; Tanaka, K. Purification and properties of short chain acyl-CoA, medium chain acyl-CoA, and isovaleryl-CoA dehydrogenases from human liver (1987), J. Biol. Chem., 262, 7982-7989.
[Van Berkel 1988] Van Berkel, W.J.H.; Van den Berg, W.A.M.; Muller, F. Large-scale preparation and reconstitution of apo-flavoproteins with special reference to butyryl-CoA dehydrogenase from Megasphaera elsdenii. Hydrophobic-interaction chromatography [published erratum appears in Eur J Biochem 1989 Apr 1;180(3):603] (1988), Eur. J. Biochem., 178, 197-207.
[Ikeda 1987] Ikeda, Y.; Keese, S.M.; Fenton, W.A.; Tanaka, K. Biosynthesis of four rat liver mitochondrial acyl-CoA dehydrogenases: in vitro synthesis, import into mitochondria, and processing of their precursors in a cell-free system and in cultured cells (1987), Arch. Biochem. Biophys., 252, 662-674.
[Fink 1986] Fink, C.W.; Stankovich, M.T.; Soltysik, S. Oxidation-reduction potentials of butyryl-CoA dehydrogenase (1986), Biochemistry, 25, 6637-6643.
[Waters 1985] Waters, B.W.; Engel, P.C.; Williamson, G. Photoinactivation of butyryl-CoA dehydrogenase (1985), Biochem. Soc. Trans., 14, 138-139.
[Ikeda 1985c] Ikeda, Y.; Okamura-Ikeda, K.; Tanaka, K. Purification and characterization of short-chain, medium-chain, and long-chain acyl-CoA dehydrogenases from rat liver mitochondria. Isolation of the holo- and apoenzymes and conversion of the apoenzyme to the holoenzyme (1985), J. Biol. Chem., 260, 1311-1325.
[Williamson 1984] Williamson, G.; Engel, P.C. Butyryl-CoA dehydrogenase from Megasphaera elsdenii. Specificity of the catalytic reaction (1984), Biochem. J., 218, 521-529.
[Dommes 1984] Dommes, V.; Kunau, W.H. Purification and properties of acyl coenzyme A dehydrogenases from bovine liver. Formation of 2-trans,4-cis-decadienoyl coenzyme A (1984), J. Biol. Chem., 259, 1789-1797.
[Shaw 1984] Shaw, L.; Engel, P.C. The purification and properties of ox liver short-chain acyl-CoA dehydrogenase (1984), Biochem. J., 218, 511-520.
[Williamson 1982a] Williamson, G.; Engel, P.C. A convenient and rapid method for the complete removal of CoA from butyryl-CoA dehydrogenase (1982), Biochim. Biophys. Acta, 706, 245-248.
[Furuta 1981] Furuta, S.; Miyazawa, S.; Hashimoto, T. Purification and properties of rat liver acyl-CoA dehydrogenases and electron transfer flavoprotein (1981), J. Biochem., 90, 1739-1750.
[Davidson 1982] Davidson, B.; Schulz, H. Separation, properties, and regulation of acyl coenzyme A dehydrogenases from bovine heart and liver (1982), Arch. Biochem. Biophys., 213, 155-162.
[Engel 1981] Engel, P.C. Butyryl-CoA dehydrogenase from Megasphaera elsdenii (1981), Methods Enzymol., 71, 359-366.
[Engel 1971a] Engel, P.C.; Massey, V. The purification and properties of butyryl-coenzyme A dehydrogenase from Peptostreptococcus elsdenii (1971), Biochem. J., 125, 879-887.
[Beinert 1963] Beinert, H. Acyl Coenzyme A dehydrogenase (1963), The Enzymes, 2nd Ed (Boyer, P. D. , Lardy, H. , Myrbäck, K. , eds. ), 7, 447-466.
[Shaw 1983] Shaw, L.; Engel, P.C. A new purification for ox liver short-chain-CoA dehydrogenase (1983), Biochem. Soc. Trans., 11, 176-177.
[Williamson 1982c] Williamson, G.; Engel, P.C.; Nishina, Y.; Shiga, K. A resonance raman study on the nature of charge-transfer interactions in butyryl CoA dehydrogenase (1982), FEBS Lett., 138, 29-32.
[Ozasa 1984] Ozasa, H.; Furuta, S.; Miyazawa, S.; Osumi, T.; Hashimoto, T.; Mori, M.; Miura, S.; Tatibana, M. Biosynthesis of enzymes of rat-liver mitochondria beta-oxidation (1984), Eur. J. Biochem., 144, 453-458.
[Green 1954] Green, D.E.; Mahler, H.R. Studies on the fatty acid oxidization system of animal tissues. III. Butyryl coenzyme A dehydrogenase (1954), J. Biol. Chem., 206, 1-12.
[Mahler 1954] Mahler, H.R. Studies on the fatty acid oxidization system of animal tissues. IV. The prosthetic group of butyryl coenzyme A dehydrogenase (1954), J. Biol. Chem., 206, 13-26.
[Becker 1993] Becker, D.F.; Fuchs, J.A.; Banfield, D.K.; Funk, W.D.; MacGillivray, R.T.; Stankovich, M.T. Characterization of wild-type and an active-site mutant in Escherichia coli of short-chain acyl-CoA dehydrogenase from Megasphaera elsdenii (1993), Biochemistry, 32, 10736-10742.
[Djordjevic 1995] Djordjevic, S.; Pace, C.P.; Stankovich, M.T.; Kim, J.J.P. Three-dimensional structure of butyryl-CoA dehydrogenase from Megasphaera elsdenii (1995), Biochemistry, 34, 2163-2171.
[Battaile 1996] Battaile, K.P.; Mohsen, A.W.A.; Vockley, J. Functional role of the active site glutamate-368 in rat short chain Acyl-CoA dehydrogenase (1996), Biochemistry, 35, 15356-15363.
[Diez-Gonzalez 1997] Diez-Gonzalez, F.; Russell, J.B.; Hunter, J.B. NAD-independent lactate and butyryl-CoA dehydrogenases of Clostridium acetobutylicum P262 (1997), Curr. Microbiol., 34, 162-166.
[Lamm 2003] Lamm, T.R.; Kohls, T.D.; Saenger, A.K.; Stankovich, M.T. Comparison of ligand polarization and enzyme activation in medium- and short-chain acyl-coenzyme A dehydrogenase-novel analog complexes (2003), Arch. Biochem. Biophys., 409, 251-261.
[Nguyen 2002] Nguyen, T.V.; Riggs, C.; Babovic-Vuksanovic, D.; Kim, Y.S.; Carpenter, J.F.; Burghardt, T.P.; Gregersen, N.; Vockley, J. Purification and characterization of two polymorphic variants of short chain acyl-CoA dehydrogenase reveal reduction of catalytic activity and stability of the Gly185Ser enzyme (2002), Biochemistry, 41, 11126-11133.
[Sato 2003] Sato, K.; Nishina, Y.; Shiga, K. Purification of electron-transferring flavoprotein from Megasphaera elsdenii and binding of additional FAD with an unusual absorption spectrum (2003), J. Biochem., 134, 719-729.
[Battaile 2002] Battaile, K.P.; Molin-Case, J.; Paschke, R.; Wang, M.; Bennett, D.; Vockley, J.; Kim, J.J. Crystal structure of rat short chain acyl-CoA dehydrogenase complexed with acetoacetyl-CoA: comparison with other acyl-CoA dehydrogenases (2002), J. Biol. Chem., 277, 12200-12207.
[Katagiri 2002] Katagiri, H.; Asano, T.; Yamada, T.; Aoyama, T.; Fukushima, Y.; Kikuchi, M.; Kodama, T.; Oka, Y. Acyl-coenzyme A dehydrogenases are localized on GLUT4-containing vesicles via association with insulin-regulated aminopeptidase in a manner dependent on its dileucine motif (2002), Mol. Endocrinol., 16, 1049-1059.
[Holm 2003] Holm, D.A.; Dagnaes-Hansen, F.; Simonsen, H.; Gregersen, N.; Bolund, L.; Jensen, T.G.; Corydon, T.J. Expression of short-chain acyl-CoA dehydrogenase (SCAD) proteins in the liver of SCAD deficient mice after hydrodynamic gene transfer (2003), Mol. Genet. Metab., 78, 250-258.
[Asanuma 2005] Asanuma, N.; Ishiwata, M.; Yoshii, T.; Kikuchi, M.; Nishina, Y.; Hino, T. Characterization and transcription of the genes involved in butyrate production in Butyrivibrio fibrisolvens type I and II strains (2005), Curr. Microbiol., 51, 91-94.
[Saenger 2005a] Saenger, A.K.; Nguyen, T.V.; Vockley, J.; Stankovich, M.T. Biochemical and electrochemical characterization of two variant human short-chain acyl-CoA dehydrogenases (2005), Biochemistry, 44, 16035-16042.
[Saenger 2005b] Saenger, A.K.; Nguyen, T.V.; Vockley, J.; Stankovich, M.T. Thermodynamic regulation of human short-chain acyl-CoA dehydrogenase by substrate and product binding (2005), Biochemistry, 44, 16043-16053.
[McMahon 2005] McMahon, B.; Gallagher, M.E.; Mayhew, S.G. The protein coded by the PP2216 gene of Pseudomonas putida KT2440 is an acyl-CoA dehydrogenase that oxidises only short-chain aliphatic substrates (2005), FEMS Microbiol. Lett., 250, 121-127.
[Goetzman 2006] Goetzman, E.S.; He, M.; Nguyen, T.V.; Vockley, J Functional analysis of acyl-CoA dehydrogenase catalytic residue mutants using surface plasmon resonance and circular dichroism (2006), Mol. Genet. Metab., 87, 233-242.
[Maggio-Hall 2008] Maggio-Hall, L.A.; Lyne, P.; Wolff, J.A.; Keller, N.P. A single acyl-CoA dehydrogenase is required for catabolism of isoleucine, valine and short-chain fatty acids in Aspergillus nidulans (2008), Fungal Genet. Biol., 45, 180-189.
[Beattie 2008] Beattie, S.G.; Goetzman, E.; Conlon, T.; Germain, S.; Walter, G.; Campbell-Thompson, M.; Matern, D.; Vockley, J.; Flotte, T.R. Biochemical correction of short-chain acyl-coenzyme A dehydrogenase deficiency after portal vein injection of rAAV8-SCAD (2008), Hum. Gene Ther., 19, 579-588.
[Pedersen 2008] Pedersen, C.B.; Kolvraa, S.; Kolvraa, A.; Stenbroen, V.; Kjeldsen, M.; Ensenauer, R.; Tein, I.; Matern, D.; Rinaldo, P.; Vianey-Saban, C.; Ribes, A.; Lehnert, W.; Christensen, E.; Corydon, T.J.; Andresen, B.S.; Vang, S.; Bolund, L.; Vockley, J.; Bross, P.; Gregersen, N. The ACADS gene variation spectrum in 114 patients with short-chain acyl-CoA dehydrogenase (SCAD) deficiency is dominated by missense variations leading to protein misfolding at the cellular level (2008), Hum. Genet., 124, 43-56.
[Li 2008] Li, F.; Hinderberger, J.; Seedorf, H.; Zhang, J.; Buckel, W.; Thauer, R.K. Coupled ferredoxin and crotonyl coenzyme A (CoA) reduction with NADH catalyzed by the butyryl-CoA dehydrogenase/Etf complex from Clostridium kluyveri (2008), J. Bacteriol., 190, 843-850.
[Martens 2007] Martens, G.A.; Vervoort, A.; Van de Casteele, M.; Stange, G.; Hellemans, K.; Van Thi, H.V.; Schuit, F.; Pipeleers, D. Specificity in beta cell expression of L-3-hydroxyacyl-CoA dehydrogenase, short chain, and potential role in down-regulating insulin release (2007), J. Biol. Chem., 282, 21134-21144.
[Giurgiutiu 2008] Giurgiutiu, D.V.; Espinoza, L.M.; Wood, T.C.; DuPont, B.R.; Holden, K.R. Persistent growth failure in Prader-Willi syndrome associated with short-chain acyl-CoA dehydrogenase gene variant (2008), J. Child Neurol., 23, 112-117.
[Kragh 2007] Kragh, P.M.; Pedersen, C.B.; Schmidt, S.P.; Winter, V.S.; Vajta, G.; Gregersen, N.; Bolund, L.; Corydon, T.J. Handling of human short-chain acyl-CoA dehydrogenase (SCAD) variant proteins in transgenic mice (2007), Mol. Genet. Metab., 91, 128-137.
[Tein 2008] Tein, I.; Elpeleg, O.; Ben-Zeev, B.; Korman, S.H.; Lossos, A.; Lev, D.; Lerman-Sagie, T.; Leshinsky-Silver, E.; Vockley, J.; Berry, G.T.; Lamhonwah, A.M.; Matern, D.; Roe, C.R.; Gregersen, N. Short-chain acyl-CoA dehydrogenase gene mutation (c.319C>T) presents with clinical heterogeneity and is candidate founder mutation in individuals of Ashkenazi Jewish origin (2008), Mol. Genet. Metab., 93, 179-189.
[Waisbren 2008] Waisbren, S.E.; Levy, H.L.; Noble, M.; Matern, D.; Gregersen, N.; Pasley, K.; Marsden, D. Short-chain acyl-CoA dehydrogenase (SCAD) deficiency: An examination of the medical and neurodevelopmental characteristics of 14 cases identified through newborn screening or clinical symptoms (2008), Mol. Genet. Metab., 95, 39-45.
[Battisti 2007] Battisti, C.; Forte, F.; Molinelli, M.; Funghini, S.; Pasquini, E.; Tassini, M.; Dotti, M.T.; Federico, A. A new case of short-chain acyl-CoA dehydrogenase deficiency: clinical, biochemical, genetic and (1)H-NMR spectroscopic studies (2007), Neurol. Sci., 28, 328-330.
[Sedlmeier 1985] Sedlmeier, H.; Simon, H. Purification and some properties of an acryloyl-CoA reductase of Clostridium kluyveri (1985), Biol. Chem. Hoppe-Seyler, 366, 953-961.
[Jethva 2008] Jethva, R.; Bennett, M.J.; Vockley, J. Short-chain acyl-coenzyme A dehydrogenase deficiency (2008), Mol. Genet. Metab., 95, 195-200.
[Skilling 2010] Skilling, H.; Coen, P.M.; Fairfull, L.; Ferrell, R.E.; Goodpaster, B.H.; Vockley, J.; Goetzman, E.S. Brown adipose tissue function in short-chain acyl-CoA dehydrogenase deficient mice (2010), Biochem. Biophys. Res. Commun., 400, 318-322.
[Stagi 2010] Stagi, S.; Gasperini, S.; Manoni, C.; Greco, A.; Funghini, S.; Donati, A. Autoimmune Thyroiditis, Pernicious Anaemia, Vitiligo and Scleroatrophic Lichen in a boy with short-chain acylCoA dehydrogenase deficiency (2010), Horm. Res. Paediatr., 73, 409-413.
[Shirao 2010] Shirao, K.; Okada, S.; Tajima, G.; Tsumura, M.; Hara, K.; Yasunaga, S.; Ohtsubo, M.; Hata, I.; Sakura, N.; Shigematsu, Y.; Takihara, Y.; Kobayashi, M. Molecular pathogenesis of a novel mutation, G108D, in short-chain acyl-CoA dehydrogenase identified in subjects with short-chain acyl-CoA dehydrogenase deficiency (2010), Hum. Genet., 127, 619-628.
[van Maldegem 2010] van Maldegem, B.T.; Wanders, R.J.; Wijburg, F.A. Clinical aspects of short-chain acyl-CoA dehydrogenase deficiency (2010), J. Inherit. Metab. Dis., 33, 507-511.
[Schmidt 2010] Schmidt, S.P.; Corydon, T.J.; Pedersen, C.B.; Bross, P.; Gregersen, N. Misfolding of short-chain acyl-CoA dehydrogenase leads to mitochondrial fission and oxidative stress (2010), Mol. Genet. Metab., 100, 155-162.
[Pena 2012] Pena, L.; Angle, B.; Burton, B.; Charrow, J. Follow-up of patients with short-chain acyl-CoA dehydrogenase and isobutyryl-CoA dehydrogenase deficiencies identified through newborn screening: one centers experience (2012), Genet. Med., 14, 342-347.
[Aboulnaga 2013] Aboulnaga, e.l.-.H.; Pinkenburg, O.; Schiffels, J.; El-Refai, A.; Buckel, W.; Selmer, T. Effect of an Oxygen-Tolerant Bifurcating Butyryl Coenzyme A Dehydrogenase/Electron-Transferring Flavoprotein Complex from Clostridium difficile on Butyrate Production in Escherichia coli (2013), J. Bacteriol., 195, 3704-3713.
[Pepin 2010] Pepin, E.; Guay, C.; Delghingaro-Augusto, V.; Joly, E.; Madiraju, S.R.; Prentki, M. Short-chain 3-hydroxyacyl-CoA dehydrogenase is a negative regulator of insulin secretion in response to fuel and non-fuel stimuli in INS832/13 beta-cells (2010), J. Diabetes, 2, 157-167.
[Schmidt 2011] Schmidt, S.P.; Corydon, T.J.; Pedersen, C.B.; Vang, S.; Palmfeldt, J.; Stenbroen, V.; Wanders, R.J.; Ruiter, J.P.; Gregersen, N. Toxic response caused by a misfolding variant of the mitochondrial protein short-chain acyl-CoA dehydrogenase (2011), J. Inherit. Metab. Dis., 34, 465-475.
[Berzin 2013] Berzin, V.; Tyurin, M.; Kiriukhin, M. Selective n-Butanol production by Clostridium sp. MTButOH1365 during continuous synthesis gas fermentation due to expression of synthetic thiolase, 3-hydroxy butyryl-CoA dehydrogenase, crotonase, butyryl-CoA dehydrogenase, butyraldehyde dehydrogenase, and NAD-dependent butanol dehydrogenase (2013), Appl. Biochem. Biotechnol., 169, 950-959 .
[Chowdhury 2014] Chowdhury, N.P.; Mowafy, A.M.; Demmer, J.K.; Upadhyay, V.; Koelzer, S.; Jayamani, E.; Kahnt, J.; Hornung, M.; Demmer, U.; Ermler, U.; Buckel, W. Studies on the mechanism of electron bifurcation catalyzed by electron transferring flavoprotein (Etf) and butyryl-CoA dehydrogenase (Bcd) of Acidaminococcus fermentans (2014), J. Biol. Chem., 289, 5145-5157 .